GAPVD1 (Homo sapiens): relations recorded in PhosphoSitePlus

GAPVD1 has its phosphorylation controlled by CDK1 [PMID 16964243, 18234856, 21712546, 21983960]; MAP3K7 [PMID 21712546, 25850435, 27482120]; PRKAA1 [PMID 16964243, 18212344, 18220336, 18669648, 18707149, 19276368 and 38 more].